Pinlyp, Tbk1 mouse PMID:34969857
GO-CAM causal activity model. Organism: Mus musculus.
Gene products: Pinlyp, Tbk1

Activities:
1. activity of Pinlyp [mutant phenotype: PMID 34969857]
   is causally upstream of or within innate immune response [mutant phenotype: PMID 34969857]
2. activity of Pinlyp [mutant phenotype: PMID 34969857]
   is causally upstream of or within type I interferon production [mutant phenotype: PMID 34969857]
3. activity of Pinlyp [mutant phenotype: PMID 34969857]
   is causally upstream of or within step 4 (interferon-beta production) [mutant phenotype: PMID 34969857]
4. interferon-beta production
   happens during: response to virus [PMID 34969857]
5. protein binding, enabled by Pinlyp [physical interaction: PMID 34969857]
6. protein binding, enabled by Tbk1 [physical interaction: PMID 34969857]